# 2 L-Arginine + 2 Reduced flavodoxin + 2 Oxygen <=> 2 N(omega)-Hydroxyarginine + 2 Oxidized flavodoxin + 2 H2O
KEGG reaction R11712

Equation
2 L-Arginine + 2 Reduced flavodoxin + 2 Oxygen <=> 2 N(omega)-Hydroxyarginine + 2 Oxidized flavodoxin + 2 H2O

Compounds
H2O (C00001, H2O)
Oxygen (C00007, O2)
L-Arginine (C00062, C6H14N4O2)
Reduced flavodoxin (C02745)
Oxidized flavodoxin (C02869)
N(omega)-Hydroxyarginine (C05933, C6H14N4O3)

Substrate-product pairs
L-Arginine / N(omega)-Hydroxyarginine (RC00330)

Pathways
Arginine and proline metabolism (map00330)
Metabolic pathways (map01100)

Enzymes
nitric-oxide synthase (flavodoxin) (EC 1.14.14.47)

Orthologs
nitric-oxide synthase, bacterial (nos, K00491)

Comment
the first step of two-step reaction (see R11711, R11712+R11713)

Cross-references
RHEA: 52331
